A human disease entry

Genes:
NLRP1 (NLR family pyrin domain containing 1)

The disease described above: Congenital juvenile recurrent respiratory papillomatosis
KEGG disease H02756
Category: Neoplasm

Juvenile recurrent respiratory papillomatosis (JRRP) is a rare and debilitating childhood disease that presents with recurrent growth of papillomas in the upper airway. JRRP is associated with infection of the upper airway by human papillomaviruses. The infection is thought to occur by vertical transmission at birth. It has been reported that an autosomal recessive, syndromic form of JRRP can be associated with an NLRP1 gain-of-function mutation.

Classification:
Human diseases in ICD-11 classification > 02 Neoplasms > Benign neoplasms, except of lymphoid, haematopoietic, central nervous system or related tissues > Benign non-mesenchymal neoplasms > Benign neoplasm of respiratory or intrathoracic organs > 2F00  Benign neoplasm of middle ear or respiratory system

Cross-references:
ICD-11: 2F00.1
OMIM: 618803

References:
Drutman SB et al. Homozygous NLRP1 gain-of-function mutation in siblings with a syndromic form of recurrent respiratory papillomatosis. Proc Natl Acad Sci U S A 116:19055-19063 (2019) doi:10.1073/pnas.1906184116
